MNXR205038: reaction in the MetaNetX namespace

Reaction: Fatty-Acid-Ld-Tg1-Pool + glycerol = 1-Acylglycerol-VLDL-Pool + H2O
Not balanced or not checked.

The same reaction in each source database:
- VMH HMR_0010: Water + 1-Acylglycerol-VLDL-Pool => Glycerol + Fatty-Acid-Ld-Tg1-Pool
